EC 2.3.3.7: 3-ethylmalate synthase (BRENDA)
Reaction: Butanoyl-CoA + H2O + glyoxylate = 3-ethylmalate + CoA
Class: Transferases > Acyltransferases > Acyl groups converted into alkyl groups on transfer
Synonyms: 2-ethyl-3-hydroxybutanedioate synthase, 3-ethylmalate glyoxylate-lyase (CoA-butanoylating), formerly 4.1.3.10
KEGG pathways: Glyoxylate and dicarboxylate metabolism
MetaCyc pathways: butanol and isobutanol biosynthesis (engineered)

Protein:
- Pseudomonas aeruginosa, Escherichia coli [Wegener 1969, Wegener 1967, Rabin 1963]

Natural substrates and products:
- butanoyl-CoA + H2O + glyoxylate -> 3-ethylmalate + CoA; Pseudomonas aeruginosa, Escherichia coli [Wegener 1969, Wegener 1967, Rabin 1963]

Metals and ions:
- Mg2+ (reduced activity in absence of Mg2+); Pseudomonas aeruginosa [Rabin 1963]

Specific activity:
- 0.009 µmol/min/mg (activity in fraction of 40-60% (NH4)2SO4); Pseudomonas aeruginosa [Rabin 1963]

pH stability:
- 7 (complete inactivation); Pseudomonas aeruginosa [Rabin 1963]

Storage:
- -20°C, inactivation in 24 h; Pseudomonas aeruginosa [Rabin 1963]

References:
[Wegener 1969] Wegener, W.S.; Reeves, H.C.; Rabin, R.; Ajl, S.J. A radioactive assay for malate synthase and other glyoxylate condensing enzymes (1969), Methods Enzymol., 13, 362-365.
[Wegener 1967] Wegener, W.S.; Furmanski, P.; Ajl, S.J. Selection of mutants constitutive for several glyoxylate condensing enzymes during growth on valeric acid (1967), Biochim. Biophys. Acta, 144, 34-50.
[Rabin 1963] Rabin, R; Reeves, H.C.; Ajl, S.J. beta-Ethylmalate synthase (1963), J. Bacteriol., 86, 937-944.